Causal activity model. Organism: Mus musculus.

1. activity of Zap70 [direct assay: PMID 34452999]
   is causally upstream of or within T cell receptor signaling pathway [direct assay: PMID 34452999]

2. protein tyrosine phosphatase activity, enabled by Ssu72 [direct assay: PMID 34452999]
   negatively regulates (-) T cell receptor signaling pathway [mutant phenotype: PMID 34452999]

3. protein binding, enabled by Ssu72 [physical interaction: PMID 34452999]

4. protein binding, enabled by Zap70 [physical interaction: PMID 34452999]

Gene products: Ssu72, Zap70

Model: Ssu72 regulation of Zap70 PMID:34452999